Data on one enzyme class from the literature (BRENDA) (part 2 of 3)
Reaction: 4,4-dimethyl-5alpha-cholesta-8,24-dien-3beta-ol + NADP+ = 4,4-dimethyl-5alpha-cholesta-8,14,24-trien-3beta-ol + NADPH + H+

IC50:
- 0.00003 mM for 15-azasterol (antimycotic agent, IC50: 0.00003 mM); Zea mays, Embryophyta [Taton 1989]
- 0.0003 mM for trans-1,4-bis(2-chlorobenzylaminomethyl)cyclohexane dihydrochloride (hepatocyte, IC50: 0.00025 mM, microsomes, IC50: 0.0003 mM); Rattus norvegicus [Kim 1995]
- 0.0008 mM for fenpropimorph (very good inhibitor, IC50: 0.0008 mM); Zea mays [Taton 1989]
- 0.0018 mM for fenpropidin (IC50: 0.0018 mM); Saccharomyces cerevisiae [Baloch 1987]
- 0.0023 mM for fenpropimorph (IC50: 0.0023 mM); Saccharomyces cerevisiae [Baloch 1987]
- 0.003 mM for fenpropidin (good inhibitor, IC50: 0.003 mM); Zea mays [Taton 1989]
- 0.004 mM for 3beta-(2-(diethylamino)ethoxy)androst-5-en-17-one (U18666A, IC50: 0.004 mM); Rattus norvegicus [Kim 1995]
- 0.04 mM for trans-1,4-bis(2-chlorobenzylaminomethyl)cyclohexane dihydrochloride (AY 9944, very slight inhibition, IC50: 0.04 mM); Zea mays [Taton 1989]
- 0.098 mM for tridemorph (slight inhibitor, IC50: 0.098 mM); Saccharomyces cerevisiae [Baloch 1987]
- 0.15 mM for miconazole (IC50: 0.15 mM); Rattus norvegicus [Kim 1995]
- 0.45 mM for 25-hydroxy-cholesterol (IC50: 0.45 mM); Rattus norvegicus [Kim 1995]

KM:
- Km for 4,4-dimethylcholesta-8,14,24-trienol, probably the natural substrate of DELTA14-reductase in yeast, may be different because of interactions of enzyme with C-4 methyl groups; Saccharomyces cerevisiae [Bottema 1978]
- kinetic data; Rattus norvegicus, Zea mays [Paik 1984, Taton 1989]
- kinetic pattern of inhibition; Rattus norvegicus [Kim 1995]
- kinetics; Saccharomyces cerevisiae, Rattus norvegicus, Zea mays, Embryophyta [Bottema 1978, Paik 1984, Taton 1989]
- 0.023 mM for NADPH (substrate: 8,14-cholestadien-3beta-ol); Zea mays [Taton 1989]
- 0.0294 mM for 4,4-dimethyl-5alpha-cholesta-7,14-dien-3beta-ol (membrane-bound enzyme, Lineweaver-Burk); Rattus norvegicus [Paik 1984]
- 0.0333 mM for 4,4-dimethyl-5alpha-cholesta-7,14-dien-3beta-ol (soluble enzyme); Rattus norvegicus [Paik 1984]
- 0.0345 mM for 4,4-dimethyl-5alpha-cholesta-7,14-dien-3beta-ol (microsomal-bound enzyme); Rattus norvegicus [Paik 1984]
- 0.06 mM for ergosta-8,14-dien-3beta-ol (ignosterol, Lineweaver-Burk plots); Saccharomyces cerevisiae [Bottema 1978]
- 0.1 mM for 4alpha-methyl-5alpha-ergosta-8,14,24(28)-trien-3beta-ol; Zea mays [Taton 1989]
- 0.45 mM for 5alpha-cholesta-8,14-dien-3beta-ol; Zea mays [Taton 1989]
- 0.6 mM for NADPH (membrane-bound enzyme); Rattus norvegicus [Paik 1984]

Specific activity:
- 0.0528 µmol/min/mg; Rattus norvegicus [Kim 1995]
- 0.0555 µmol/min/mg (partially purified enzyme); Rattus norvegicus [Paik 1984]

Function:
- TM7SF2 gene expression is controlled by cell sterol levels through the SREBP-2, motifs of TM7SF2 promoter responsible for activation by SREBP-2 are the SRE motif, and both the inverted CCAAT-box and GC-box2, which are essential for full promoter activation by SREBP-2, overview. Binding of SREBP-2 to SRE produces approximately 26fold promoter activation, whereas mutation of the SRE motif causes a dramatic decrease of transactivation by SREBP-2; Homo sapiens [Schiavoni 2010]
- the enzyme contains ten transmembrane segments (TM1-10). Its catalytic domain comprises the carboxy-terminal half (containing TM6-10) and envelops two interconnected pockets, one of which faces the cytoplasm and houses NADPH, while the other one is accessible from the lipid bilayer. The reducing end of NADPH meets the sterol substrate at the juncture of the two pockets; Methylotuvimicrobium alcaliphilum [Li 2015]
- evolution (the enzyme belongs to the sterol reductase family); Methylotuvimicrobium alcaliphilum [Li 2015]
- malfunction (Arabidopsis thaliana weak mutant allele fk-J3158, impaired in the FACKEL (FK) gene, which encodes the C-14 reductase, has a long life cycle and delayed flowering time in different photoperiods. Enzyme overexpression lines display an earlier flowering phenotype than that of the wild-type, flowering time of fk-J3158 flc double mutant is significantly earlier than that of fk-J3158 under the long-day conditions. These processes might be independent of the downstream brassinosteroid pathway and the autonomous pathway. The fk-J3158 plants are more sensitive than wild-type in reducing the bolting days and total leaf number under gibberellic acid treatment. Enzyme mutation leads to an absence of endogenous gibberellic acids in fk-J3158 and FK gene expression also affected under gibberellic acid and paclobutrazol treatment. The delayed flowering time of fk-J3158 is rescued by a 3-week vernalization treatment, and the expression of flowering locus C C (FLC) is accordingly downregulated in fk-J3158. Flowering time of fk-J3158 flc double mutant is significantly earlier than that of fk-J3158 under the long-day conditions. Phenotypes, detailed overview); Arabidopsis thaliana [Huang 2017]
- malfunction (FgERG24A and FgERG24B are deleted in Fusarium graminearum. Compared to the wild-type strain HN9-1, FgERG24A and FgERG24B deletion mutants do not show recognizable phenotypic changes in mycelial growth on potato dextrose agar or in virulence on wheat heads. FgERG24B deletion mutants exhibit significantly increased sensitivity to amine fungicides, including tridemorph, fenpropidin and spiroxamine. FgERG24A deletion mutants do not show changed sensitivity to any amine tested. The resistance of the FgERG24B deletion mutant to amines is restored by genetic complementation of the mutant with wild-type FgERG24B); Fusarium graminearum [Liu 2011]
- malfunction (Tm7sf2 deficiency during liver regeneration alters lipid metabolism and generates a stress condition, which, in turn, transiently unbalances hepatocytes cell cycle progression. Tm7sf2 knockout mice show no alteration in cholesterol content, but accumulation and delayed catabolism of hepatic triglycerides is observed, resulting in persistent steatosis at all times post hepatectomy. Delayed cell cycle progression to the G1/S phase is observed in Tm7sf2 knockout mice, resulting in reduced cell division at the time points examined associated to abnormal endoplasmic reticulum stress response, leading to alteration in p53 content and, consequently, induction of p21 expression in Tm7sf2 knockout mice. Tm7sf2 knockout mice exhibit a high-degree of transient hepatic steatosis during liver regeneration after partial hepatectomy. Hepatocytes from Tm7sf2 KO mice have a defective progression through the G1/S phase, associated to delayed and/or reduced expression of central regulators of the cell cycle such as cyclin D1, cyclin A, cyclin E1 and CDK4); Mus musculus [Bartoli 2016]
- malfunction (inactivation of both homologs of Erg24 results in decreased hyphal growth and virulence, leads to the disruption of ion homeostasis and affects ergosterol biosynthesis. Loss of one homolog of Erg24 impairs hyphal growth, conidiation, and virulence but has no effect on ergosterol biosynthesis); Aspergillus fumigatus [Li 2021]
- metabolism (an inverse upregulation of lanosterol 14alpha-demethylase, CYP51, and downregulation of 14-SR expression under luteinizing hormone/follicle stimulating hormone stimulation functions as the machinery for FF-MAS accumulation in preovulatory follicles prior to ovulation in the rabbit, overview); Oryctolagus cuniculus [Wang 2010]
- metabolism (the enzyme is involved in the cholesterol biosynthesis pathway); Methylotuvimicrobium alcaliphilum [Li 2015]
- physiological function (FgERG24B controls the intrinsic resistance of Fusarium graminearum to amines); Fusarium graminearum [Liu 2011]
- physiological function (both erg24A and erg24B homologs in combination, but not individuall, are essential for the viability of Aspergillus fumigatus. The enzyme plays a critical role in ergosterol biosynthesis and ion homeostasis); Aspergillus fumigatus [Li 2021]
- physiological function (erg24A and erg24B homologs in combination, but not individually, are essential for the viability of Aspergillus fumigatus. The enzyme plays a critical role in ergosterol biosynthesis and ion homeostasis); Aspergillus fumigatus [Li 2021]
- physiological function (the enzyme catalyzes the reduction of C14-unsaturated sterols during cholesterol biosynthesis from lanosterol. Role of C14-SR in vivo during cell proliferation by evaluating liver regeneration in Tm7sf2 knockout and wild-type mice, overview); Mus musculus [Bartoli 2016]
- physiological function (the enzyme is involved in sterol biosynthesis, but is also involved in the flowering of Arabidopsis mainly via the gibberellin pathway and vernalization pathway. This function of the enzyme is partially dependent on the FLOWERING LOCUS C (FLC)); Arabidopsis thaliana [Huang 2017]

Expression:
- down-regulated (TM7SF2 gene expression is controlled by cell sterol levels through the SREBP-2, mutation of the SRE motif causes a dramatic decrease of transactivation by SREBP-2); Homo sapiens [Schiavoni 2010]
- down-regulated (luteinizing hormone and follicle stimulating hormone both downregulates expression of 14-SR with the progression of antral follicular development); Oryctolagus cuniculus [Wang 2010]
- down-regulated (when cholesterol levels are high, enzyme gene expression is inhibited); Homo sapiens [Capell-Hattam 2020]
- up-regulated (2-amino-nonyl-6-methoxyl-tetralin muriate increases mRNA levels of sterol metabolism genes such as ERG24); Candida albicans [Liang 2009]
- up-regulated (TM7SF2 gene expression is controlled by cell sterol levels through the SREBP-2, motifs of TM7SF2 promoter responsible for activation by SREBP-2 are the SRE motif, and both the inverted CCAAT-box and GC-box2, which are essential for full promoter activation by SREBP-2, overview. Binding of SREBP-2 to SRE produces approximately 26fold promoter activation); Homo sapiens [Schiavoni 2010]
- up-regulated (after CuSO4 is added to the medium, the mRNA level of the enzyme gene is dramatically induced by at least 6.5fold. Deletion of C-8 sterol isomerase (erg2) also induces the expression of the enzyme); Neurospora crassa [Hu 2018]
- up-regulated (under conditions of low cholesterol, enzyme gene expression is up-regulated by SREBP-2); Homo sapiens [Capell-Hattam 2020]

Localisation:
- distribution; Saccharomyces cerevisiae, Rattus norvegicus [Bottema 1978, Paik 1984]
- enzyme non-mitochondrial, greatest activity in hard protein pellet, suggesting that enzyme is an insoluble protein; Saccharomyces cerevisiae [Bottema 1978]
- subcellular localization; Bos taurus [Roberti 2002]
- cytoplasm (cytoplasmic fraction); Saccharomyces cerevisiae [Bottema 1978]
- endoplasmic reticulum; Rattus norvegicus, Mus musculus, Aspergillus fumigatus, Homo sapiens [Paik 1984, Bartoli 2016, Li 2021, Capell-Hattam 2020]
- endoplasmic reticulum (TM7SF2); Homo sapiens [Bennati 2006]
- endoplasmic reticulum (integral protein of endoplasmic reticulum); Homo sapiens, Bos taurus [Roberti 2002]
- endoplasmic reticulum (patient, mutant TM7SF2); Homo sapiens [Waterham 2003]
- membrane (integral membrane enzyme, the enzyme contains ten transmembrane segments, TM1-10); Methylotuvimicrobium alcaliphilum [Li 2015]
- membrane (membrane-bound); Rattus norvegicus, Zea mays, Embryophyta [Paik 1984, Kim 1995, Taton 1989]
- membrane (patient, mutant TM7SF2); Homo sapiens [Waterham 2003]
- membrane (transmembrane domains); Bos taurus [Roberti 2002]
- microsome; Homo sapiens, Bos taurus, Zea mays, Embryophyta [Roberti 2002, Taton 1989]
- microsome (microsomal-bound); Rattus norvegicus [Paik 1984, Kim 1995]
- nuclear membrane (inner nuclear membrane, LBR); Homo sapiens [Bennati 2006]
- nucleus; Homo sapiens [Capell-Hattam 2020]

Source tissue:
- enzyme expression is induced by gonadotropin; Sus scrofa [Yamashita 2005]
- fk gene expression pattern in wild-type and mutant strains, regulatory effects of sterols, overview; Arabidopsis thaliana [He 2003]
- adrenal gland (LBR); Homo sapiens [Bennati 2006]
- adrenal gland (TM7SF2 shows the highest mRNA expression); Homo sapiens [Bennati 2006]
- BE(2)-C cell; Homo sapiens [Capell-Hattam 2020]
- blood (high expression); Homo sapiens [Capell-Hattam 2020]
- bone marrow (highest expression of LBR); Homo sapiens [Bennati 2006]
- brain; Bos taurus [Roberti 2002]
- brain (foetal and adult, LBR); Homo sapiens [Bennati 2006]
- brain (high expression); Homo sapiens [Capell-Hattam 2020]
- colon (LBR); Homo sapiens [Bennati 2006]
- colon (highest expression); Homo sapiens [Capell-Hattam 2020]
- embryo; Zea mays [Taton 1989]
- fibroblast (of an 18-weeks-old fetus with autosomal recessive HEM/Greenberg skeletal dysplasia showing enzyme-deficiency); Homo sapiens [Waterham 2003]
- gonad; Oryctolagus cuniculus [Wang 2010]
- growth of wild-type and disruption mutant strains with various media and temperature conditions, overview; Candida albicans [Jia 2002]
- heart (foetal and adult); Homo sapiens [Bennati 2006]
- heart (in foetal heart the expression is much lower then in the adult heart, TM7SF2); Homo sapiens [Bennati 2006]
- HeLa cell; Homo sapiens [Capell-Hattam 2020]
- Hep-G2 cell; Homo sapiens [Schiavoni 2010]
- hepatocyte; Rattus norvegicus [Kim 1995]
- Huh-7 cell; Homo sapiens [Capell-Hattam 2020]
- kidney (TM7SF2); Homo sapiens [Bennati 2006]
- kidney (foetal and adult, LBR); Homo sapiens [Bennati 2006]
- leukocyte (peripheral blood leukocyte, LBR); Homo sapiens [Bennati 2006]
- liver; Rattus norvegicus, Bos taurus, Mus musculus [Paik 1984, Kim 1995, Roberti 2002, Bartoli 2016]
- liver (TM7SF2); Homo sapiens [Bennati 2006]
- liver (foetal and adult, LBR); Homo sapiens [Bennati 2006]
- liver (high expression); Homo sapiens [Capell-Hattam 2020]
- lung (foetal and adult, LBR); Homo sapiens [Bennati 2006]
- lymph node (LBR); Homo sapiens [Bennati 2006]
- lymph node (TM7SF2); Homo sapiens [Bennati 2006]
- mycelium; Homo sapiens, Neurospora crassa [Prakash 2002a, Prakash 2002b]
- oocyte; Sus scrofa [Yamashita 2005]
- ovarian cumulus cell (during meiotic resumption of oocytes); Sus scrofa [Yamashita 2005]
- ovarian follicle; Oryctolagus cuniculus [Wang 2010]
- ovary; Oryctolagus cuniculus [Wang 2010]
- ovary (LBR); Homo sapiens [Bennati 2006]
- pancreas (LBR); Homo sapiens [Bennati 2006]
- pancreas (TM7SF2); Homo sapiens [Bennati 2006]
- placenta (LBR); Homo sapiens [Bennati 2006]
- prostate (LBR); Homo sapiens [Bennati 2006]
- prostate gland (TM7SF2); Homo sapiens [Bennati 2006]
- rosette leaf; Arabidopsis thaliana [Huang 2017]
- seedling; Arabidopsis thaliana [Huang 2017]
- skeletal muscle (LBR); Homo sapiens [Bennati 2006]
- skin (highest expression in sun-exposed skin); Homo sapiens [Capell-Hattam 2020]
- spleen (LBR); Homo sapiens [Bennati 2006]
- spleen (foetal and adult, LBR); Homo sapiens [Bennati 2006]
- spleen (high expression); Homo sapiens [Capell-Hattam 2020]
- stomach (LBR); Homo sapiens [Bennati 2006]
- stomach (TM7SF2); Homo sapiens [Bennati 2006]
- testis; Oryctolagus cuniculus [Wang 2010]
- testis (LBR); Homo sapiens [Bennati 2006]
- testis (TM7SF2); Homo sapiens [Bennati 2006]
- thymus (foetal and adult, LBR); Homo sapiens [Bennati 2006]
- thymus (in foetal thymus expression is much higher than in the adult thymus, TM7SF2); Homo sapiens [Bennati 2006]
- thyroid gland (LBR); Homo sapiens [Bennati 2006]
- thyroid gland (TM7SF2); Homo sapiens [Bennati 2006]
- uterus (LBR); Homo sapiens [Bennati 2006]

Variants:
- enzyme deficiency due to mutations in the lamin B receptor gene causes autosomal recessive HEM/Greenberg skeletal dysplasia; Homo sapiens [Waterham 2003]
- generation of gene Tm7sf2 knockout mice; Mus musculus [Bartoli 2016]
- mutational blockage of the enzyme leads to accumulation of atypical products from substrate 4alpha-methyl-5alpha-ergosta-8,14,24(28)-trien-3beta-ol in vivo, i.e. 5alpha-cholesta-8,14-dien-3beta-ol, (24R)-5alpha-ergosta-8,14-dien-3beta-ol, and (24R)-5alpha-stigmasta-8,14-dien-3beta-ol; Arabidopsis thaliana [He 2003]
- D207N (site-directed mutagenesis, mutant can complement enzyme-deficient erg-3 mutant strain mat a); Neurospora crassa [Prakash 2002b]
- D227N (site-directed mutagenesis, mutant can complement enzyme-deficient erg-3 mutant strain mat a); Neurospora crassa [Prakash 2002b]
- D276N (site-directed mutagenesis, mutant cannot complement enzyme-deficient erg-3 mutant strain mat a); Neurospora crassa [Prakash 2002b]
- D289E (site-directed mutagenesis, mutant cannot complement enzyme-deficient erg-3 mutant strain mat a); Neurospora crassa [Prakash 2002b]
- D289N (site-directed mutagenesis, mutant cannot complement enzyme-deficient erg-3 mutant strain mat a); Neurospora crassa [Prakash 2002b]
- D293N (site-directed mutagenesis, mutant cannot complement enzyme-deficient erg-3 mutant strain mat a); Neurospora crassa [Prakash 2002b]
- D363A (site-directed mutagenesis, inactive mutant); Methylotuvimicrobium alcaliphilum [Li 2015]
- D394N (site-directed mutagenesis, mutant can complement enzyme-deficient erg-3 mutant strain mat a); Neurospora crassa [Prakash 2002b]
- D462N (site-directed mutagenesis, mutant can complement enzyme-deficient erg-3 mutant strain mat a); Neurospora crassa [Prakash 2002b]
- D463N (site-directed mutagenesis, mutant can complement enzyme-deficient erg-3 mutant strain mat a); Neurospora crassa [Prakash 2002b]
- E22Q (site-directed mutagenesis, mutant can complement enzyme-deficient erg-3 mutant strain mat a); Neurospora crassa [Prakash 2002b]
- E233D (site-directed mutagenesis, mutant can complement enzyme-deficient erg-3 mutant strain mat a); Neurospora crassa [Prakash 2002b]
- E233Q (site-directed mutagenesis, mutant cannot complement enzyme-deficient erg-3 mutant strain mat a); Neurospora crassa [Prakash 2002b]
- E475Q (site-directed mutagenesis, mutant can complement enzyme-deficient erg-3 mutant strain mat a); Neurospora crassa [Prakash 2002a, Prakash 2002b]
- erg24 gene disruption mutant strains, i.e. strain NJ25, NJ50, NJ51, and NJ55, show growth, but altered phenotypes, e.g. increased sensitivity against an allylamine antifungal compound, overview; Candida albicans [Jia 2002]
- G225C (site-directed mutagenesis, mutant can complement enzyme-deficient erg-3 mutant strain mat a); Neurospora crassa [Prakash 2002a]
- H388A (site-directed mutagenesis, mutant cannot complement enzyme-deficient erg-3 mutant strain mat a); Neurospora crassa [Prakash 2002b]
- H457A (site-directed mutagenesis, mutant can complement enzyme-deficient erg-3 mutant strain mat a); Neurospora crassa [Prakash 2002b]
- I151M (site-directed mutagenesis, inactive mutant); Methylotuvimicrobium alcaliphilum [Li 2015]
- K229A (site-directed mutagenesis, mutant can complement enzyme-deficient erg-3 mutant strain mat a); Neurospora crassa [Prakash 2002b]
- K351A (site-directed mutagenesis, mutant cannot complement enzyme-deficient erg-3 mutant strain mat a); Neurospora crassa [Prakash 2002b]
- K351R (site-directed mutagenesis, mutant cannot complement enzyme-deficient erg-3 mutant strain mat a); Neurospora crassa [Prakash 2002b]
- K406A (site-directed mutagenesis, inactive mutant); Methylotuvimicrobium alcaliphilum [Li 2015]
- K469A (site-directed mutagenesis, mutant can complement enzyme-deficient erg-3 mutant strain mat a); Neurospora crassa [Prakash 2002b]
- L304M (site-directed mutagenesis, inactive mutant); Methylotuvimicrobium alcaliphilum [Li 2015]
- N359A (site-directed mutagenesis, inactive mutant); Methylotuvimicrobium alcaliphilum [Li 2015]
- R212A (site-directed mutagenesis, mutant can complement enzyme-deficient erg-3 mutant strain mat a); Neurospora crassa [Prakash 2002b]
- R217A (site-directed mutagenesis, mutant can complement enzyme-deficient erg-3 mutant strain mat a); Neurospora crassa [Prakash 2002b]
- R235A (site-directed mutagenesis, mutant cannot complement enzyme-deficient erg-3 mutant strain mat a); Neurospora crassa [Prakash 2002b]
- R235K (site-directed mutagenesis, mutant can complement enzyme-deficient erg-3 mutant strain mat a); Neurospora crassa [Prakash 2002b]
- R345A (site-directed mutagenesis, mutant cannot complement enzyme-deficient erg-3 mutant strain mat a); Neurospora crassa [Prakash 2002b]
- R355A (site-directed mutagenesis, mutant can complement enzyme-deficient erg-3 mutant strain mat a); Neurospora crassa [Prakash 2002b]
- R395A (site-directed mutagenesis, inactive mutant); Methylotuvimicrobium alcaliphilum [Li 2015]
- R458A (site-directed mutagenesis, mutant cannot complement enzyme-deficient erg-3 mutant strain mat a); Neurospora crassa [Prakash 2002b]
- R458K (site-directed mutagenesis, mutant cannot complement enzyme-deficient erg-3 mutant strain mat a); Neurospora crassa [Prakash 2002b]
- R461A (site-directed mutagenesis, mutant cannot complement enzyme-deficient erg-3 mutant strain mat a); Neurospora crassa [Prakash 2002b]
- R461K (site-directed mutagenesis, mutant cannot complement enzyme-deficient erg-3 mutant strain mat a); Neurospora crassa [Prakash 2002b]
- T371A (site-directed mutagenesis, mutant can complement enzyme-deficient erg-3 mutant strain mat a); Neurospora crassa [Prakash 2002b]
- W352A (site-directed mutagenesis, inactive mutant); Methylotuvimicrobium alcaliphilum [Li 2015]
- Y124F (site-directed mutagenesis, mutant can complement enzyme-deficient erg-3 mutant strain mat a); Neurospora crassa [Prakash 2002b]
- Y241F (site-directed mutagenesis, inactive mutant); Methylotuvimicrobium alcaliphilum [Li 2015]
- Y273F (site-directed mutagenesis, mutant can complement enzyme-deficient erg-3 mutant strain mat a); Neurospora crassa [Prakash 2002b]
- Y317F (site-directed mutagenesis, mutant can complement enzyme-deficient erg-3 mutant strain mat a); Neurospora crassa [Prakash 2002a]
- Y360A (site-directed mutagenesis, inactive mutant); Methylotuvimicrobium alcaliphilum [Li 2015]
- Y391F (site-directed mutagenesis, mutant can complement enzyme-deficient erg-3 mutant strain mat a); Neurospora crassa [Prakash 2002b]
- Y407A (site-directed mutagenesis, inactive mutant); Methylotuvimicrobium alcaliphilum [Li 2015]
- Y414A (site-directed mutagenesis, inactive mutant); Methylotuvimicrobium alcaliphilum [Li 2015]
- Y445F (site-directed mutagenesis, mutant cannot complement enzyme-deficient erg-3 mutant strain mat a); Neurospora crassa [Prakash 2002b]
- Y447F (site-directed mutagenesis, mutant can complement enzyme-deficient erg-3 mutant strain mat a); Neurospora crassa [Prakash 2002b]
- Y470F (site-directed mutagenesis, mutant can complement enzyme-deficient erg-3 mutant strain mat a); Neurospora crassa [Prakash 2002b]
- Y477F (site-directed mutagenesis, mutant can complement enzyme-deficient erg-3 mutant strain mat a); Neurospora crassa [Prakash 2002b]
- Y490F (site-directed mutagenesis, mutant can complement enzyme-deficient erg-3 mutant strain mat a); Neurospora crassa [Prakash 2002b]

Subunits:
- the enzyme contains ten transmembrane segments (TM1-10). Its catalytic domain comprises the carboxy-terminal half (containing TM6-10) and envelops two interconnected pockets, one of which faces the cytoplasm and houses NADPH, while the other one is accessible from the lipid bilayer; Methylotuvimicrobium alcaliphilum [Li 2015]
- x * 370000, SDS-PAGE; Homo sapiens [Capell-Hattam 2020]
- x * 46600, mutant TM7SF2; Homo sapiens [Waterham 2003]
- x * 50000, SDS-PAGE; Homo sapiens [Capell-Hattam 2020]
- dimer (2 * 38000, two equally-sized subunits, SDS-PAGE); Rattus norvegicus [Kim 1995]

Molecular weight:
- 38000 Da (2 * 38000, two equally-sized subunits, SDS-PAGE); Rattus norvegicus [Kim 1995]
- 38000 Da (SDS-PAGE); Bos taurus [Roberti 2002]
- 46600 Da (x * 46600, mutant TM7SF2); Homo sapiens [Waterham 2003]
- 46750 Da (cloned cDNA, calculated from amino-acid sequence. The discrepancy between the apparent molecular mass of 38000 Da estimated by SDS-PAGE and the calculated molecular mass may be due to an aberrant electrophoretic migration); Bos taurus [Roberti 2002]
- 50610 Da (amino acid analysis); Saccharomyces cerevisiae [Lorenz 1992]
- 70000 Da (fast performance liquid chromatography); Rattus norvegicus [Kim 1995]

pH optimum:
- 6; Saccharomyces cerevisiae [Bottema 1978]
- 6.2 (assay at); Saccharomyces cerevisiae [Baloch 1987]
- 7.4 (assay at); Bos taurus [Roberti 2002]
- 7.4 (pH-optimum and assay at, anaerobically); Rattus norvegicus [Paik 1984]
- 7.5 (assay at, aerobically); Zea mays [Taton 1989]
- 7.8; Zea mays [Taton 1989]

pH range:
- 14-reductase has relatively broad pH profile in acidic region, activity drastically decreases with only moderate elevation of pH above 7.8; Rattus norvegicus [Paik 1984]
- DELTA8,14-streol DELTA14-reductase has relatively broad pH profile in the basic region with optimal pH at pH 7.8, activity decreases rapidly at pH below 7; Zea mays [Taton 1989]
- 5.2-6.8 (about 50% of maximum activity); Saccharomyces cerevisiae [Bottema 1978]
- 6.5-9; Zea mays [Taton 1989]
- 7 (DELTA8,14-streol DELTA14-reductase has relatively broad pH profile in the basic region with optimal pH at pH 7.8, activity decreases rapidly at pH below 7); Zea mays [Taton 1989]
- 7.8 (14-reductase has relatively broad pH profile in acidic region, activity drastically decreases with only moderate elevation of pH above 7.8); Rattus norvegicus [Paik 1984]

Temperature optimum:
- 28 °C (assay at); Saccharomyces cerevisiae [Bottema 1978]
- 30 °C (assay at); Saccharomyces cerevisiae [Baloch 1987]
- 30 °C (assay at, anaerobically); Zea mays [Taton 1989]
- 37 °C (assay at); Bos taurus [Roberti 2002]
- 37 °C (assay at, anaerobically); Rattus norvegicus [Paik 1984, Kim 1995]

Stability:
- detergents such as Lubrol-WX, Emulgen 911, Triton X-100, Triton WR-1339, and their combinations with ionic detergents such as taurodeoxycholate, cholate, and Na+ salts destroy enzyme even at low concentration, 0.1-0.5%, w/v; Rattus norvegicus [Paik 1984]
- enzyme in soluble form is very instable; Rattus norvegicus [Paik 1984]
- enzyme very labile; Saccharomyces cerevisiae, Rattus norvegicus [Bottema 1978, Kim 1995]
- stable against trypsin treatment; Rattus norvegicus [Paik 1984]
- The enzyme is degraded by the proteasome and ubiquitinated. Enzyme turnover is triggered by a wide variety of sterols; Homo sapiens [Capell-Hattam 2020]
- very labile membrane-bound enzyme, totally dependent on the presence of liposome and NADPH; Rattus norvegicus [Kim 1995]

Enzyme: EC 1.3.1.70: DELTA14-sterol reductase.

References:
[Bottema 1978] Bottema, C.K.; Parks, L.W. DELTA14-Sterol reductase in Saccharomyces cerevisiae (1978), Biochim. Biophys. Acta, 531, 301-307.
[Paik 1984] Paik, Y.K.; Trzaskos, J.M.; Shafiee, A.; Gaylor, J.L. Microsomal enzymes of cholesterol biosynthesis from lanosterol. Characterization, solubilization, and partial purification of NADPH-dependent DELTA8,14-steroid 14-reductase (1984), J. Biol. Chem., 259, 13413-13423.
[Kim 1995] Kim, C.K.; Jeon, K.I.; Lim, D.M.; Johng, T.N.; Trzaskos, J.M.; Gaylor, J.L.; Paik, Y.K. Cholesterol biosynthesis from lanosterol: regulation and purification of rat hepatic sterol 14-reductase (1995), Biochim. Biophys. Acta, 1259, 39-48.
[Roberti 2002] Roberti, R.; Bennati, A.M.; Galli, G.; Caruso, D.; Maras, B.; Aisa, C.; Beccari, T.; Della Fazia, M.A.; Servillo, G. Cloning and expression of sterol DELTA14-reductase from bovine liver (2002), Eur. J. Biochem., 269, 283-290.
[Taton 1989] Taton, M.; Benveniste, P.; Rahier, A. Microsomal DELTA8,14-sterol DELTA14-reductase in higher plants. Characterization and inhibition by analogues of a presumptive carbocationic intermediate of the reduction reaction (1989), Eur. J. Biochem., 185, 605-614.
[Lorenz 1992] Lorenz, R.T.; Parks, L.W. Cloning, sequencing, and disruption of the gene encoding sterol C-14 reductase in Saccharomyces cerevisiae (1992), DNA Cell Biol., 11, 685-692.
[Baloch 1987] Baloch, R.I.; Mercer, E.I. Inhibition of sterol DELTA8 -> DELTA7-isomerase and DELTA14-reductase by fenpropimorph, tridemorph and fenpropidin in cell-free enzyme systems from Saccharomyces cerevisiae (1987), Phytochemistry, 26, 663-668.
[Waterham 2003] Waterham, H.R.; Koster, J.; Mooyer, P.; Noort Gv, G.; Kelley, R.I.; Wilcox, W.R.; Wanders, R.J.; Hennekam, R.C.; Oosterwijk, J.C. Autosomal recessive HEM/Greenberg skeletal dysplasia is caused by 3beta-hydroxysterol DELTA14-reductase deficiency due to mutations in the lamin B receptor gene (2003), Am. J. Hum. Genet., 72, 1013-1017.
[Jia 2002] Jia, N.; Arthington-Skaggs, B.; Lee, W.; Pierson, C.A.; Lees, N.D.; Eckstein, J.; Barbuch, R.; Bard, M. Candida albicans sterol C-14 reductase, encoded by the ERG24 gene, as a potential antifungal target site (2002), Antimicrob. Agents Chemother., 46, 947-957.
[Yamashita 2005] Yamashita, Y.; Nishibori, M.; Terada, T.; Isobe, N.; Shimada, M. Gonadotropin-induced DELTA14-reductase and DELTA7-reductase gene expression in cumulus cells during meiotic resumption of porcine oocytes (2005), Endocrinology, 146, 186-194.
[Prakash 2002a] Prakash, A.; Kasbekar, D.P. Genes encoding chimeras of Neurospora crassa erg-3 and human TM7SF2 proteins fail to complement Neurospora and yeast sterol C-14 reductase mutants (2002), J. Biosci., 27, 105-112.
[Prakash 2002b] Prakash, A.; Kasbekar, D.P. The sterol C-14 reductase encoded by the Neurospora crassa erg-3 gene: essential charged and polar residues identified by site-specific mutagenesis (2002), Mol. Genet. Genomics, 266, 787-795.
[He 2003] He, J.X.; Fujioka, S.; Li, T.C.; Kang, S.G.; Seto, H.; Takatsuto, S.; Yoshida, S.; Jang, J.C. Sterols regulate development and gene expression in Arabidopsis (2003), Plant Physiol., 131, 1258-1269.
[Bennati 2006] Bennati, A.M.; Castelli, M.; Della Fazia, M.A.; Beccari, T.; Caruso, D.; Servillo, G.; Roberti, R. Sterol dependent regulation of human TM7SF2 gene expression: role of the encoded 3beta-hydroxysterol DELTA14-reductase in human cholesterol biosynthesis (2006), Biochim. Biophys. Acta, 1761, 677-685.
[Schiavoni 2010] Schiavoni, G.; Bennati, A.M.; Castelli, M.; Fazia, M.A.; Beccari, T.; Servillo, G.; Roberti, R. Activation of TM7SF2 promoter by SREBP-2 depends on a new sterol regulatory element, a GC-box, and an inverted CCAAT-box (2010), Biochim. Biophys. Acta, 1801, 587-592.
[Wang 2010] Wang, F.; Yang, J.; Wang, H.; Xia, G. Gonadotropin-regulated expressions of lanosterol 14alpha-demethylase, sterol DELTA14-reductase and C-4 sterol methyl oxidase contribute to the accumulation of meiosis-activating sterol in rabbit gonads (2010), Prostaglandins Other Lipid Mediat., 92, 25-32.
[Liang 2009] Liang, R.M.; CAO, YB.; Fan, K.H.; Xu, Y.; Gao, P.H.; Zhou, Y.J.; Tang, H.; Liu, H.T.; Jiang, Y.Y. 2-Amino-nonyl-6-methoxyl-tetralin muriate inhibits sterol C-14 reductase in the ergosterol biosynthetic pathway (2009), Acta Pharmacol. Sin., 30, 1709.
[Liu 2011] Liu, X.; Fu, J.; Yun, Y.; Yin, Y.; Ma, Z. A sterol C-14 reductase encoded by FgERG24B is responsible for the intrinsic resistance of Fusarium graminearum to amine fungicides (2011), Microbiology, 157, 1665-1675.
[Bartoli 2016] Bartoli, D.; Piobbico, D.; Bellet, M.M.; Bennati, A.M.; Roberti, R.; Della Fazia, M.A.; Servillo, G. Impaired cell proliferation in regenerating liver of 3beta-hydroxysterol DELTA14-reductase (TM7SF2) knock-out mice (2016), Cell Cycle, 15, 2164-2173 .
[Li 2015] Li, X.; Roberti, R.; Blobel, G. Structure of an integral membrane sterol reductase from Methylomicrobium alcaliphilum (2015), Nature, 517, 104-107 .
[Huang 2017] Huang, B.; Qian, P.; Gao, N.; Shen, J.; Hou, S. Fackel interacts with gibberellic acid signaling and vernalization to mediate flowering in Arabidopsis (2017), Planta, 245, 939-950 .
[Li 2021] Li, Y.; Dai, M.; Zhang, Y.; Lu, L. The sterol C-14 reductase Erg24 is responsible for ergosterol biosynthesis and ion homeostasis in Aspergillus fumigatus (2021), Appl. Microbiol. Biotechnol., 105, 1253-1268 .
[Hu 2018] Hu, C.; Zhou, M.; Wang, W.; Sun, X.; Yarden, O.; Li, S. Abnormal ergosterol biosynthesis activates transcriptional responses to antifungal azoles (2018), Front. Microbiol., 9, 9-9 .
[Capell-Hattam 2020] Capell-Hattam, I.M.; Sharpe, L.J.; Qian, L.; Hart-Smith, G.; Prabhu, A.V.; Brown, A.J. Twin enzymes, divergent control The cholesterogenic enzymes DHCR14 and LBR are differentially regulated transcriptionally and post-translationally (2020), J. Biol. Chem., 295, 2850-2865 .